METTL3 (Homo sapiens): relations recorded in PhosphoSitePlus

METTL3 has its phosphorylation controlled by ATM [PMID 16964243, 18669648, 19413330, 19664994, 19664995, 19690332 and 16 more]; MAPK1 [PMID 16964243, 18669648, 19413330, 19664994, 19664995, 19690332 and 18 more]; MAPK3 [PMID 16964243, 18669648, 19413330, 19664994, 19664995, 19690332 and 18 more]; TBK1 [PMID 35172162].